TBL1XR1 (TBL1X/Y related 1)
Homo sapiens, CollecTRI2

Regulator class: transcription cofactor
Content: signed links from curated resources and from text mining of abstracts (ExTRI2); counts in brackets are statements of an increase or a decrease

Activated targets (19):
- AKT1 (AKT serine/threonine kinase 1): ExTRI2; PMID 30156060
- MMP13 (matrix metallopeptidase 13): ExTRI2; PMID 26369384
- NKX3-1 (NK3 homeobox 1): ExTRI2 (2 up, 0 down); PMID 24243687, 22910912
- KRT18 (keratin 18): ExTRI2; PMID 24243687
- RB1 (RB transcriptional corepressor 1): ExTRI2; PMID 25341494
- NCOR1 (nuclear receptor corepressor 1): ExTRI2; PMID 16893456
- NCOR2 (nuclear receptor corepressor 2): ExTRI2 (2 up, 0 down); PMID 16893456, 15494311
- CCND1 (cyclin D1): ExTRI2 (2 up, 0 down); PMID 25341494
- PGF (placental growth factor): ExTRI2; PMID 35486619
- VEGFC (vascular endothelial growth factor C): ExTRI2 (4 up, 0 down); PMID 24667177, 28127799, 28344213
- FN1 (fibronectin 1): ExTRI2; PMID 24874481
- IGF1 (insulin like growth factor 1): ExTRI2; PMID 35486619
- AGTR2 (angiotensin II receptor type 2): ExTRI2; PMID 36464726
- TFRC (transferrin receptor): ExTRI2; PMID 26708897
- EGF (epidermal growth factor): ExTRI2; PMID 35486619
- CDH1 (cadherin 1): ExTRI2; PMID 30651768
- FGF2 (fibroblast growth factor 2): ExTRI2; PMID 35486619
- LEP (leptin): ExTRI2; PMID 35486619
- VIM (vimentin): ExTRI2; PMID 24874481

Repressed targets (4):
- HDAC3 (histone deacetylase 3): ExTRI2; PMID 24895125
- CTSL (cathepsin L): ExTRI2; PMID 36500726
- DOCK5 (dedicator of cytokinesis 5): ExTRI2 (0 up, 2 down); PMID 29089502
- DNAH8 (dynein axonemal heavy chain 8): ExTRI2 (0 up, 2 down); PMID 22304380, 11825907

Targets with no sign in the literature, given a positive sign by the database's default rules (11):
- CD44 (CD44 molecule (IN blood group)): ExTRI2; PMID 19852812
- CRABP1 (cellular retinoic acid binding protein 1): ExTRI2; PMID 18767146
- CRABP2 (cellular retinoic acid binding protein 2): ExTRI2; PMID 18767146
- CYP2B6 (cytochrome P450 family 2 subfamily B member 6): ExTRI2; PMID 1869518
- HMGA1 (high mobility group AT-hook 1): ExTRI2; PMID 26708416
- LGALS8 (galectin 8): ExTRI2; PMID 34439592
- MAP2K7 (mitogen-activated protein kinase kinase 7): ExTRI2; PMID 31243347
- MET (MET proto-oncogene, receptor tyrosine kinase): ExTRI2; PMID 31243347
- RARB (retinoic acid receptor beta): ExTRI2; PMID 18767146
- SMAD7 (SMAD family member 7): IntAct; PMID 19032343
- TP63 (tumor protein p63): ExTRI2; PMID 31557339
